Disease: Velocardiofacial syndrome
KEGG disease H01004
Category: Chromosomal abnormality

Velocardiofacial syndrome (VCFS) is a condition characterized by multiple congenital abnormalities affecting tissues derived from neural crest cells. Individuals with VCFS are reported to have distinctive dysmorphology, congenital heart disease, learning disabilities, and high rates of psychiatric disorder, especially schizophrenia.

[Genes]
TBX1 (T-box transcription factor 1)
DGCR2 (DiGeorge syndrome critical region gene 2)
DGCR6 (DiGeorge syndrome critical region gene 6)
DGCR8 (DGCR8 microprocessor complex subunit)
ESS2 (ess-2 spliceosome associated protein)

[Parent group]
22q11.2 deletion syndrome

[Subgroups]
Shprintzen syndrome

[Classification]
Human diseases in ICD-11 classification > 20 Developmental anomalies > Chromosomal anomalies, excluding gene mutations > LD44  Deletions of the autosomes

[Comment]
Velocardiofacial syndrome is closely related to DiGeorge syndrome (H01524).

[Cross-references]
ICD-11: LD44.N0
MeSH: D058165
OMIM: 192430

[References]
Murphy KC and Owen MJ. Velo-cardio-facial syndrome: a model for understanding the genetics and pathogenesis of schizophrenia. Br J Psychiatry 179:397-402 (2001) doi:10.1192/bjp.179.5.397
Murphy KC. Schizophrenia and velo-cardio-facial syndrome. Lancet 359:426-30 (2002) doi:10.1016/S0140-6736(02)07604-3
Yagi H et al. Role of TBX1 in human del22q11.2 syndrome. Lancet 362:1366-73 (2003) PMID:14585638 [TBX1]
Motahari Z et al. In the line-up: deleted genes associated with DiGeorge/22q11.2 deletion syndrome: are they all suspects? J Neurodev Disord 11:7 (2019) PMID:31174463 [DGCR2, DGCR6, DGCR8, ESS2]
